GRIA1 (Homo sapiens): relations recorded in Comparative Toxicogenomics Database
This database curates links between chemicals and genes. Its gene-to-gene pairs are inferred by rule, often only because both genes are linked to the same chemical, so the cited papers may not show a direct effect.

GRIA1 has its expression controlled by NOG [PMID 27188386]; NR3C1 [PMID 23275455]; NR3C2 [PMID 23275455]; SNAP25 [PMID 28412278].
GRIA1 has its state changed by ABCB1 [PMID 25728017, 28903495]; ALAD [PMID 16341691, 19515364, 20510440, 28903495, 30025905, 30081045]; ALDH2 [PMID 28212632, 28903495]; BACH1 [PMID 28903495, 36096218]; GCLM [PMID 25728017, 28903495]; GSTT1 [PMID 25728017, 28903495]; HECTD4 [PMID 28212632, 28903495]; MT2A [PMID 22005883, 28903495]; MYL2 [PMID 28212632, 28903495]; SLC11A2 [PMID 25483413, 28903495]; SLC4A7 [PMID 17687451, 28903495]; STIM1 [PMID 24953315, 28903495]; TRPC1 [PMID 24953315, 28903495]; VDR [PMID 19515364, 20692022, 23433214, 28903495].
GRIA1 is affected by 17beta-estradiol [PMID 23275455, 31614463]; 2,2',4,4'-Tetrabromodiphenyl ether [PMID 31173147]; 8-Br-cAMP [PMID 23275455]; CGP 52608 [PMID 28238834]; Delta(9)-tetrahydrocannabinol [PMID 19912468, 29230395]; aflatoxin B1 [PMID 27153756]; all-trans-retinoic acid [PMID 21934132]; atrazine [PMID 34146662, 36071823]; benzo[a]pyrene [PMID 17606297, 27901495, 28412278]; bis(2-ethylhexyl) phthalate [PMID 31163220]; bisphenol A [PMID 31601247]; dorsomorphin [PMID 27188386]; doxorubicin [PMID 30031762]; entinostat [PMID 26272509, 27188386]; lead(0) [PMID 28903495]; maleic acid [PMID 28392987]; methylmercury chloride [PMID 28001369]; mifepristone [PMID 17584828]; panobinostat [PMID 27188386]; permethrin [PMID 37047231]; progesterone [PMID 21795739, 23275455]; rifampicin [PMID 24552687]; rimonabant [PMID 29230395]; sodium arsenite [PMID 28589171]; trichostatin A [PMID 24935251, 26272509, 27188386].
GRIA1 is affected by valproic acid [PMID 23179753, 24896083, 25979313, 27188386, 28001369, 29154799 and 2 more]; vorinostat [PMID 26272509].
GRIA1 is in a complex with RORA.